Compound: 7-Deoxyloganetate
KEGG compound C20789
Also called: (1S,4aS,7S,7aR)-1-Hydroxy-7-methyl-1,4a,5,6,7,7a-hexahydrocyclopenta[c]pyran-4-carboxylate

## Properties
* Formula: C10H14O4
* Exact mass: 198.0892
* Mol weight: 198.22

## Reactions
* UDP-glucose + 7-Deoxyloganetate <=> UDP + 7-Deoxyloganate (R10834, EC 2.4.1.323)
* Iridotrial + [Reduced NADPH---hemoprotein reductase] + Oxygen <=> 7-Deoxyloganetate + [Oxidized NADPH---hemoprotein reductase] + H2O (R12182, EC 1.14.14.161)
* cis-trans-Nepetalactol + 3 [Reduced NADPH---hemoprotein reductase] + 3 Oxygen <=> 7-Deoxyloganetate + 3 [Oxidized NADPH---hemoprotein reductase] + 4 H2O (R12230, EC 1.14.14.161)

## Pathways
* Monoterpenoid biosynthesis (map00902)
* Biosynthesis of secondary metabolites (map01110)

## Cross-references
* PubChem: 254741256
